Smad3 Signatures in Renal Inflammation and Fibrosis
Smad3 Signatures in Renal Inflammation and Fibrosis. Wenjing Wu, et al. Int J Biol Sci. 2022;18(7):2795-2806. PMC9066101, F1

Smad3 signaling and crosstalk pathways in renal fibrosis. After binding to TβRII, TGF-β1 activates the TβRI-kinase which phosphorylates Smad3. The phosphorylated Smad3 translocates into the nucleus and regulates the target gene transcription. Smad7 is an inhibitory Smad that functions to block Smad3 activation by degrading the TβRI and preventing phosphorylation of Smad3.Ang II, AGEs and CRP can activate TGF-β1-independent signaling via the ERK/p38/ MAPK crosstalk pathway. Red arrows/ symbols represent pathogenic or positive regulation pathway, while blue lines/ symbols indicate protective or negative regulation pathways in fibrosis.

Text mining of the figure suggests these Homo sapiens genes: CDK9, CTNNB1, SIRT1, SMAD4, CRP, SMAD3, SMAD2, SMAD7
